Reaction: Prokaryotic ubiquitin-like protein (MNXM163888) + ATP (MNXM3) + Protein lysine (MNXM729229) = ADP (MNXM40333) + Pupylated protein (MNXM729129) + phosphate (MNXM9)
Not balanced or not checked.
Compounds:
- Prokaryotic ubiquitin-like protein (MNXM163888; keggC:C21177), C5H8NO4*, charge 0, SMILES [*]N[C@@H](CCC(=O)O)C(=O)O
- ATP (MNXM3; chebi:30616), C10H12N5O13P3, charge -4, SMILES NC1=NC=NC2=C1N=CN2[C@@H]1O[C@H](COP(=O)([O-])OP(=O)([O-])OP(=O)([O-])[O-])[C@@H](O)[C@H]1O
- Protein lysine (MNXM729229; keggC:C02188), C7H13N3O2*2, charge 0, SMILES [*]NC(=O)[C@H](CCCCN)NC([*])=O
- ADP (MNXM40333; chebi:456216), C10H12N5O10P2, charge -3, SMILES NC1=NC=NC2=C1N=CN2[C@@H]1O[C@H](COP(=O)([O-])OP(=O)([O-])[O-])[C@@H](O)[C@H]1O
- Pupylated protein (MNXM729129; keggC:C21178), C12H19N4O5*3, charge 0, SMILES [*]NC(=O)[C@H](CCCCNC(=O)CC[C@H](N[*])C(=O)O)NC([*])=O
- phosphate (MNXM9; chebi:43474), HO4P, charge -2, SMILES [H]OP(=O)([O-])[O-]

The same reaction in each source database:
- KEGG: ATP + Prokaryotic ubiquitin-like protein + Protein lysine <=> ADP + Orthophosphate + Pupylated protein

Names: [prokaryotic ubiquitin-like protein]:[protein]-L-lysine ligase (ADP-forming); prokaryotic ubiquitin-like protein ligase
EC numbers: 6.3.1.19 (prokaryotic ubiquitin-like protein ligase)
Source identifiers: KEGG R11207
MetaNetX MNXR114505
